A lipid-related gene of Mus musculus (LIPID MAPS Proteome Database).

GO component: cytoplasm (ISA); extracellular space (ISA)
Domains: Apolipoprotein F

This is Apon, apolipoprotein N (Mus musculus).